Pathway figure: Pathway association between TH and metabolic process via ABCC8 (Kir6.2) (A)
Paper: SUR1 Receptor Interaction with Hesperidin and Linarin Predicts Possible Mechanisms of Action of Valeriana officinalis in Parkinson. Gesivaldo Santos, et al. Front Aging Neurosci. 2016;8:97. PMC4852538, F2
Automatic matches of the figure's words to Homo sapiens gene names (unchecked): SP3, ABCC8, PRKACG, ZEB1, FOXA2, PRKACA, MAZ, MAPK3, SHH, JUN, MAPK11, ATF3, MAPK14, MAPK1, AR, FOSB, ATF1, FOS, MAPKAPK2

Caption: Pathway association between TH and metabolic process via ABCC8 (Kir6.2) (A). The six hub genes obtained from Allen Brain Atlas via yEd application (B).
